Glycerol-3-phosphate transporter (glpT, PA5235); also called G-3-P transporter, G-3-P permease

Organism: Pseudomonas aeruginosa PAO1
Location: Cell inner membrane; Multi-pass membrane protein
General function: Involved in glycerol-3-phosphate transmembrane transporter activity
Specific function: Responsible for glycerol-3-phosphate uptake

Metabolites
Glycerol 3-phosphate; Phosphate

Gene Ontology
Component: cell part; integral to membrane; intrinsic to membrane; membrane part
Function: alcohol transmembrane transporter activity; glycerol transmembrane transporter activity; glycerol-3-phosphate transmembrane transporter activity; polyol transmembrane transporter activity; substrate-specific transmembrane transporter activity; transmembrane transporter activity; transporter activity
Process: carbohydrate transport; establishment of localization; glycerol transport; glycerol-3-phosphate transport; transmembrane transport; transport